EC 4.1.2.25, dihydroneopterin aldolase (SABIO-RK enzyme)
Other names: 2-amino-4-hydroxy-6-(D-erythro-1,2,3-trihydroxypropyl)-7,8-dihydropteridine glycolaldehyde-lyase (2-amino-4-hydroxy-6-hydroxymethyl-7,8-dihydropteridine-forming); 2-amino-4-hydroxy-6-(D-erythro-1,2,3-trihydroxypropyl)-7,8-dihydropteridine glycolaldehyde-lyase
Class: Lyases > Carbon-carbon lyases > Aldehyde-lyases

Reactions measured:
- 7,8-Dihydroneopterin <-> Glycolaldehyde + 2-Amino-4-hydroxy-6-hydroxymethyl-7,8-dihydropteridine
- 7,8-Dihydromonapterin <-> Glycolaldehyde + 2-Amino-4-hydroxy-6-hydroxymethyl-7,8-dihydropteridine